Pathway: carbamoyl phosphate degradation
Organism: Oenococcus oeni (Leuconostoc oenos)

Class: Metabolic intermediate metabolism

Sub-pathway: CO(2) and NH(3) from carbamoyl phosphate
Step 1 of 1: Carbamate kinase, gene arcC, UniProt Q8VW54, EC 2.7.2.2
  hydrogencarbonate + NH4(+) + ATP = carbamoyl phosphate + ADP + H2O + H(+) [RHEA:10152]
  Location: Cytoplasm
